# hsa-miR-34a-5p (part 2 of 2)

Organism: Homo sapiens
Source: miRTarBase
Content: experimentally tested microRNA to target interactions; genes are those of the organism named

Repressed targets with strong evidence, continued:
- NAMPT (nicotinamide phosphoribosyltransferase): Luciferase reporter assay, Western blot; PMID 23834033
- NANOG (Nanog homeobox): Luciferase reporter assay, Western blot (site CACUGUAGCUGUCUUCAGACACUCCA); PMID 22020437
- NLRC5 (NLR family CARD domain containing 5): Luciferase reporter assay, qRT-PCR, Western blot; PMID 27423514
- NOTCH1 (notch receptor 1): Luciferase reporter assay; Luciferase reporter assay, qRT-PCR, Western blot (site UAUUUUACACAGAAACACUGCCU); Luciferase reporter assay, qRT-PCR, Western blot (site UUUUCUGGGGAAAGACACUGCCU, UAUUUUACACAGAAACACUGCCU); Luciferase reporter assay, Microarray; Immunofluorescence, Immunohistochemistry, Luciferase reporter assay, Microarray, qRT-PCR, Western blot (site UUUAUUUAUGUACUUUUAUUUUAUCACAGAAACACUGCCU); Western blot (site uuuauuuauguacuuuuauuuuacacagaaacacugccu, cggaggcauccuacccuuuucuggggaaagacacugccu); Microarray, Western blot; qRT-PCR, Western blot; Luciferase reporter assay, Western blot (site UAUUUUACAGAAACACUGCCU, UAUUUUACAGAAAGUGACGGU); Luciferase reporter assay, qRT-PCR, Western blot (site ugacaggaga a ggg a agcug ga a acugcca, gccugggcu cc uaac a ccug acugcca aag); ELISA, Flow, Luciferase reporter assay, qRT-PCR, Western blot (site UAUUUUACACAGAAACACUGCCU); Luciferase reporter assay, Microarray, qRT-PCR, Western blot, Immunofluorescence, Immunohistochemistry, Other; PMID 14697198, 20351093, 19773441, 17150773, 22363487, 22684561, 23085450, 23226240, 22438124, 23035210, 23430952, 28145431 and 5 more
- NOTCH2 (notch receptor 2): Luciferase reporter assay, qRT-PCR, Western blot (site UGAUGAGGAGGACAACACUGCCU); Immunoblot, Immunocytochemistry, Luciferase reporter assay, Microarray, qRT-PCR, Western blot (site AGACAACAGGUUUCAGUGAUGAGGAGGACAACACUGCCU); PMID 19773441, 22363487
- NR4A2 (nuclear receptor subfamily 4 group A member 2): Luciferase reporter assay; PMID 27121375
- NUMB (NUMB endocytic adaptor protein): Luciferase reporter assay (site ACAGAGAGGCACGCTATGCTGCCA, ACAGAGAGGCACGCTCCTGCTTTC); PMID 26849305
- PAM (peptidylglycine alpha-amidating monooxygenase): qRT-PCR, Western blot; PMID 26406332
- PCBP2 (poly(rC) binding protein 2): FACS, qRT-PCR, Western blot; PMID 24796666
- PDGFRA (platelet derived growth factor receptor alpha): Immunoblot, Luciferase reporter assay, Microarray, qRT-PCR (site AUAGACUUGGAGAAUACUGCCAAUAUGACAAGCUGUAUCACUGCCU); In situ hybridization, Luciferase reporter assay, qRT-PCR, Western blot; Luciferase reporter assay, qRT-PCR, Western blot (site ATACTTGGAGAATACTGCCA, ATACTTGGAGAATCGTGGTA); Luciferase reporter assay, qRT-PCR, Western blot (site ACUGCC, CACUGCC); PMID 22479456, 23805317, 24837198, 27302634
- PDGFRB (platelet derived growth factor receptor beta): In situ hybridization, Luciferase reporter assay, qRT-PCR, Western blot; Luciferase reporter assay, qRT-PCR, Western blot (site ATGACAAGCTGTATCACTGCCT, ATGACAAGCTGTATCCGTGGTT); Luciferase reporter assay, qRT-PCR, Western blot (site AUAGACUUGGAGAAUACUGCCAA, UAUGACAAGCUGUAUCACUGCCU); PMID 23805317, 24837198, 26324236
- PIK3CG (phosphatidylinositol-4,5-bisphosphate 3-kinase catalytic subunit gamma): Flow, qRT-PCR, Western blot; PMID 27073535
- PLCD3 (phospholipase C delta 3): Luciferase reporter assay, Western blotting, qRT-PCR (site AUUACAGGUGUGAGCCACUGCCU); PMID 37079115
- POU5F1 (POU class 5 homeobox 1): Luciferase reporter assay, qRT-PCR, Western blot (site GGGAGUUUGGGGCAACUGGUUG); PMID 24457968
- PPARA (peroxisome proliferator activated receptor alpha): Luciferase reporter assay, qRT-PCR, Western blot; PMID 26330104
- PPP1CC (protein phosphatase 1 catalytic subunit gamma): Luciferase reporter assay, qRT-PCR, Western blot; PMID 26111201
- PPP1R10 (protein phosphatase 1 regulatory subunit 10): Luciferase reporter assay (site CACTGCC, CTGTCGC); PMID 23426265
- PRKD1 (protein kinase D1): Luciferase reporter assay, qRT-PCR, Western blot; PMID 26895471
- RAD51 (RAD51 recombinase): Luciferase reporter assay, qRT-PCR, Western blot; PMID 26670277
- RBP2 (retinol binding protein 2): Luciferase reporter assay; PMID 27453008
- RCAN1 (regulator of calcineurin 1): Immunohistochemistry, Luciferase reporter assay, qRT-PCR, Western blot; PMID 28292468
- RICTOR (RPTOR independent companion of MTOR complex 2): Flow cytometry, Luciferase reporter assay, QRTPCR, Western blot; PMID 24944883
- SIDT2 (SID1 transmembrane family member 2): Luciferase reporter assay, Western blotting, qRT-PCR, Immunoprecipitaion (IP), ELISA (site GUCCCUGGCUGCCAUCACUGCCC); PMID 37902450
- SIRT1 (sirtuin 1): Western blot, qRT-PCR, Luciferase reporter assay (site ACACCCAGCUAGGACCAUUACUGCCA); Western blot, Luciferase reporter assay, Northern blot (site ACACCCAGCUAGGACCAUUACUGCCA, ACACCCACCAAGGACCAUUAGUCCGA); Luciferase reporter assay (site CCAGCUAGGACCAUUACUGCCA); Luciferase reporter assay, qRT-PCR, Western blot, Reporter assay;Western blot;qRT-PCR (site AACACCCAGCUAGGACCAUUACUGCCAG); Luciferase reporter assay, Western blot; Luciferase reporter assay, qRT-PCR, Western blot, Reporter assay;Western blot;qRT-PCR; Flow, Luciferase reporter assay, qRT-PCR, Western blot (site ACACCCAGCUAGGACCAUUACUGCCA); qRT-PCR, Western blot; Luciferase reporter assay, qRT-PCR, Western blot; Western blot; Luciferase reporter assay (site CACCACAAATACTGCCA, CAGTTAGGACCATTACTGCCA); Luciferase reporter assay, Western blot (site ACUGCC); Western blot, Immunohistochemistry; Western blot, Luciferase reporter assay, Northern blot, qRT-PCR, Flow, Other, Reporter assay;Western blot;qRT-PCR; Western blot, Luciferase reporter assay, Northern blot, qRT-PCR, Flow, Other, Reporter assay;Western blot;qRT-PCR (site ACAAG); Luciferase reporter assay, Western blotting, qRT-PCR (site GAUCUUCACCACAAAUACUGCCA//CCCAGCUAGGACCGUUACUGCCA); PMID 18834855, 18755897, 19461653, 20185821, 19221490, 20627091, 20470934, 21297663, 21909380, 25348795, 25526086, 25585539 and 10 more
- SIRT6 (sirtuin 6): qRT-PCR, Western blot; PMID 27767101
- SIRT7 (sirtuin 7): ChIP-seq, Immunohistochemistry, Luciferase reporter assay, qRT-PCR, Western blot; PMID 25860861
- SMAD4 (SMAD family member 4): Luciferase reporter assay, Western blot (site AUAAUGACAAUAAAUCACUGCCA); Immunohistochemistry, Luciferase reporter assay, qRT-PCR, Western blot (site CACUGCC); PAR-CLIP, luciferasereporterassay, westernblotting, qrt-pcr; PMID 28348487, 26077733, 32929850
- SNAI1 (snail family transcriptional repressor 1): Luciferase reporter assay, qRT-PCR, Western blot (site CCCCACAUCCUUCUCACUGCCA, CCCCACAUCCUUCUCAGUCGGA); Luciferase reporter assay, Western blot (site ACATCCTTCTCACTGCCA, ACTTGGTTGAGUGACGGU); Luciferase reporter assay, qRT-PCR, Western blot, microarray; PMID 22134354, 28145431, 33675467
- SNHG7 (small nucleolar RNA host gene 7): Luciferase reporter assay, qRT-PCR, Western blotting; PMID 31897328, 32066502
- SOX2 (SRY-box transcription factor 2): Luciferase reporter assay, Western blot (site UUUAUAAGCUGAGAAUUUGCCA); PMID 22020437
- SRC (SRC proto-oncogene, non-receptor tyrosine kinase): Luciferase reporter assay, qRT-PCR, Western blot (site CACUGCCA); Immunoblot, Immunoprecipitaion, Luciferase reporter assay, qRT-PCR; Luciferase reporter assay, qRT-PCR, Western blot (site GAGAUGGCAGAUUCCCACUGCCG, AGAGGACGUGUUACCCACUGCCA); PMID 23790975, 23533633, 26676753
- STMN1 (stathmin 1): Immunoblot, Immunofluorescence, Luciferase reporter assay, qRT-PCR; PMID 28275089
- STX1A (syntaxin 1A): Luciferase reporter assay, Western blot (site cccagcucugagucucagucgcugaucacugcca); PMID 22160687
- SYT1 (synaptotagmin 1): Luciferase reporter assay, Western blot (site cauucccuucuacugcacugccc, ugauauuguaacaauacugccau); Luciferase reporter assay, Western blot, qrt-pcr, microarray; PMID 22160687, 31788082
- TCF7 (transcription factor 7): qRT-PCR, Luciferase reporter assay, Immunohistochemistry, Western blot (site CACUGCCA); PMID 25436980
- TGIF2 (TGFB induced factor homeobox 2): qRT-PCR, Western blot; PMID 26464633
- TNF (tumor necrosis factor): Luciferase reporter assay, Western blotting, Microarray, qRT-PCR, Immunocytochemistry (ICC); PMID 33305319
- TP53 (tumor protein p53): Flow, QRTPCR, Western blot; Immunoblot, Luciferase reporter assay, Microarray, Northern blot, qRT-PCR (site acugccuuccgggucacugcca, acugccuuccgggugugacgga); PMID 26406332, 26177460
- TREM2 (triggering receptor expressed on myeloid cells 2): Luciferase reporter assay, Microarray, qRT-PCR, Western blot; PMID 26949937
- ULBP2 (UL16 binding protein 2): Flow, Luciferase reporter assay, Western blot (site ACCCAAUAGCUCAUUCACUGCCU); PMID 22102694
- VAMP2 (vesicle associated membrane protein 2): Luciferase reporter assay; PMID 14697198
- WNT1 (Wnt family member 1): Luciferase reporter assay (site AGACCCCUUGUUGCACUGCCC, AACAACCAAAGUCGCCGCAA); Flow, Immunoblot, Luciferase reporter assay, Microarray, qRT-PCR; Luciferase reporter assay, qRT-PCR, Western blot; PMID 19336450, 19398721, 28199987
- XBP1 (X-box binding protein 1): Luciferase reporter assay, Western blotting, Northern blotting, qRT-PCR; PMID 32531952
- YY1 (YY1 transcription factor): Luciferase reporter assay, Western blot, Reporter assay (site UUUUUCCAAAAAAAUACUGCCAG); Reporter assay;Proteomics; Flow, Luciferase reporter assay, qRT-PCR, Western blot (site UUUUUCCAAAAAAAUACUGCCAG); Luciferase reporter assay, Western blot (site UUUUUCCAAAAAAAUACUGCCAG); PMID 21182263, 21566225, 24970812, 25954903
- ZAP70 (zeta chain of T cell receptor associated protein kinase 70): Immunoblot, Luciferase reporter assay; PMID 21205967

Tested and not found to be a functional target (9):
- SPI1 (Spi-1 proto-oncogene): Luciferase reporter assay, Reporter assay; PMID 20598588
- MAP3K9 (mitogen-activated protein kinase kinase kinase 9): Luciferase reporter assay, qRT-PCR, Western blot; PMID 21266077
- CEBPB (CCAAT enhancer binding protein beta): Luciferase reporter assay, Reporter assay; PMID 20598588
- PEA15 (proliferation and apoptosis adaptor protein 15): Western blot; PMID 20388802
- CDC25A (cell division cycle 25A): Western blot; PMID 18406353
- CCND3 (cyclin D3): Western blot; PMID 18406353
- HPRT1 (hypoxanthine phosphoribosyltransferase 1): qRT-PCR; PMID 19696787
- VEGFA (vascular endothelial growth factor A): ELISA, Luciferase reporter assay; PMID 18320040
- CDKN2A (cyclin dependent kinase inhibitor 2A): Western blot; PMID 21128241

Weak evidence from CLASH, PMID 23622248 (59):
ACTG1, AGO1, ALS2, ANAPC5, BIRC6, CCT3, CDAN1, CEP170, CSE1L, CYTH1, D2HGDH, DEGS1, DIABLO, DNAJC5, EXT2, FH, GANAB, GATA4, GRINA, IGF1R, INTS10, KANSL2, KHDRBS1, LRRC28, MAP3K1,
MAPK3, MCM10, MED15, MFN2, MTMR2, NUDT5, OPA1, PIGT, POLR3E, PRR12, PRR3, PRRC2B, PTCD3, RAP2A, RBM15B, RBM33, RNF167, RPL37, RPS2, RPS7, RRAGA, SEPTIN7, SNRPA1, SNTB2, SNX3,
SON, TASOR, TENT5A, TFAM, TLE3, UBA2, WDR77, YBX1, ZNF598

Weak evidence from ELISA, qRT-PCR, PMID 24981249 (1):
- MMP7 (matrix metallopeptidase 7)

Weak evidence from Flow, PMID 28008152 (1):
- DGKZ (diacylglycerol kinase zeta)

Weak evidence from HITS-CLIP, PMID 22927820 (1):
MKLN1

Weak evidence from HITS-CLIP, PMID 23313552 (2):
JARID2, POTED

Weak evidence from HITS-CLIP, PMID 23824327 (7):
- AASDHPPT (aminoadipate-semialdehyde dehydrogenase-phosphopantetheinyl transferase)
- CLIC5 (CLIC family member 5)
- CPEB3 (cytoplasmic polyadenylation element binding protein 3)
- DDA1 (DET1 and DDB1 associated 1)
- IER5 (immediate early response 5)
- ITGB3 (integrin subunit beta 3)
- SSX5 (SSX family member 5)

Weak evidence from HITS-CLIP, PMID 24906430 (2):
- VAV3 (vav guanine nucleotide exchange factor 3)
- ITGA11 (integrin subunit alpha 11)

Weak evidence from HITS-CLIP, PMID 28735896 (1):
MRNIP

Weak evidence from Microarray, Northern blot, PMID 17540599 (3):
- BIRC3 (baculoviral IAP repeat containing 3)
- EMP1 (epithelial membrane protein 1)
- TNFRSF6B (TNF receptor superfamily member 6b)

Weak evidence from Microarray, PMID 19461653 (3):
- CDC25C (cell division cycle 25C)
- HMGA2 (high mobility group AT-hook 2)
- E2F5 (E2F transcription factor 5)

Weak evidence from Microarray, qRT-PCR, PMID 22815788 (10):
RNF169, NCOA1, DOCK3, CLOCK, TOM1, B4GALT5, ABLIM1, CRYBG1, MARCHF5, AREG

Weak evidence from Microarray, qRT-PCR, PMID 31611205 (1):
FOXP3

Weak evidence from Next Generation Sequencing (NGS), qRT-PCR, PMID 26403328 (1):
- BRCA1 (BRCA1 DNA repair associated)

Weak evidence from PAR-CLIP, PMID 20371350 (5):
COA8, PAPLN, TPCN2, VASN, VPS37D

Weak evidence from PAR-CLIP, PMID 21572407 (11):
- BMP3 (bone morphogenetic protein 3)
- CBX3 (chromobox 3)
- EVI5L (ecotropic viral integration site 5 like)
- GXYLT2 (glucoside xylosyltransferase 2)
- HOXA13 (homeobox A13)
- HSPA13 (heat shock protein family A (Hsp70) member 13)
- MIGA1 (mitoguardin 1)
- MOAP1 (modulator of apoptosis 1)
- SLC35G2 (solute carrier family 35 member G2)
- YOD1 (YOD1 deubiquitinase)
- ZDHHC16 (zDHHC palmitoyltransferase 16)

Weak evidence from PAR-CLIP, PMID 22012620 (4):
- C18orf32 (chromosome 18 open reading frame 32)
- PODXL (podocalyxin like)
- RWDD2A (RWD domain containing 2A)
- TGFBR2 (transforming growth factor beta receptor 2)

Weak evidence from PAR-CLIP, PMID 22100165 (4):
- DNAAF3 (dynein axonemal assembly factor 3)
- MFSD8 (major facilitator superfamily domain containing 8)
- CTIF (cap binding complex dependent translation initiation factor)
- GMFB (glia maturation factor beta)

Weak evidence from PAR-CLIP, PMID 22291592 (1):
- MAST3 (microtubule associated serine/threonine kinase 3)

Weak evidence from PAR-CLIP, PMID 23446348 (17):
SESN2, PEG10, SHOC2, ZNF551, TM9SF3, SAR1A, TMEM167A, CDKN1B, ZRSR2P1, UBL4A, RRAGD, XBP1P1, DCTN5, FICD, ZNF623, RTL8A, UBXN2B

Weak evidence from PAR-CLIP, PMID 23592263 (27):
ATXN1L, BAZ2A, CNOT4, COPZ1, CYTH3, DDX19B, DYRK3, EDEM3, FOXN3, GPR156, HIRIP3, IFNLR1, LNPK, MAZ, MBD6, MKNK2, NEUROD2, PLA2G2D, RGP1, SF3B3, SHMT1, SLC4A2, SPAM1, SSBP2, SYNGR2,
TNRC18P2, UST

Weak evidence from PAR-CLIP, PMID 24398324 (1):
- GIGYF1 (GRB10 interacting GYF protein 1)

Weak evidence from PAR-CLIP, PMID 26701625 (17):
SHANK3 RAB11FIP4 MLLT1 PGAP4 SEC61A1 SKI FZR1 NFE2L1 PDXK FKBP8 CRABP2 ANKS1A TRPV2 POLL PTPRJ RALY KLHDC10

Weak evidence from PAR-CLIP, PMID 27292025 (8):
NUDT3, MCFD2, ZNF614, DGAT2L6, PPP1R11, ADGRG3, ATP6V1E1, ZMYM4

Weak evidence from PCR array, PMID 28097098 (53):
CASP3, CD40LG, NFKB1, GADD45A, LTA, BIRC2, FASLG, IL10, DAPK1, CD70, TNFRSF1A, BCL2L11, CASP9, CYCS, BIK, TP53BP2, APAF1, TNFRSF10A, CASP1, BCL2L1, RIPK2, TNFRSF21, BNIP3, CD27, CD40,
BCL2A1, CASP14, CIDEB, NOD1, BFAR, CIDEA, CRADD, TRAF3, TP73, CASP10, BCL10, CFLAR, CASP8, BAG1, CASP7, HRK, TRAF2, CASP6, LTBR, BAG3, AIFM1, BNIP2, NAIP, DFFA, BAK1,
XIAP, TNFRSF10B, NOL3

Weak evidence from Proteomics, PMID 21566225 (304):
ACSL6, ACSS1, ADARB1, ADNP, AFAP1L2, AHNAK, AIMP2, AKR1A1, AKR1B1, AKR7A2, AKR7L, ALDH9A1, ANXA4, AP2A1, AP2A2, AP2B1, AP2M1, APEH, APOL2, ARF6, ARHGAP1, ATXN2L, BAG6, BCLAF1, BLTP3A,
BTF3L4, CAD, CALD1, CAPG, CAPN1, CAPRIN1, CAPZB, CARF, CCNL1, CDC20, CDC23, CDC5L, CDKN2AIP, CFL1, CHERP, CKAP5, CLTB, CMAS, CMPK1, CORO1B, CPT2, CRYAA, CTNNB1, CTTN, CXCL9,
CYB5B, CYP51A1, DCTPP1, DDAH1, DDAH2, DDX10, DDX21, DDX24, DDX56, DHCR7, DHX38, DNAJB6, DRG1, DSP, DTYMK, DUT, ECD, EFHD2, EFNB1, EHD1, EPB41L2, EPHA2, EPS8L2, ERCC6L, ERLIN1,
ERLIN2, ESYT2, FAH, FAM3C, FEN1, FXR1, G3BP2, GAPVD1, GDI1, GEMIN5, GFPT1, GIGYF2, GNPDA1, GORASP2, GPI, GTF3C1, GTF3C3, GYG1, H1-1, H1-10, H1-2, H1-3, H1-4, H1-5, H2AC1,
H2AC11, H2AC12, H2AC13, H2AC14, H2AC15, H2AC16, H2AC17, H2AC18, H2AC19, H2AC20, H2AC21, H2AC25, H2AC4, H2AC6, H2AC7, H2AC8, H2BC1, H2BC11, H2BC17, H2BC21, H2BC26, H2BC3, H2BC6, H3-3A, H3-3B,
H3-4, H3C1, H3C10, H3C11, H3C12, H3C13, H3C14, H3C15, H3C2, H3C3, H3C4, H3C6, H3C7, H3C8, H3P16, H4C1, H4C11, H4C12, H4C13, H4C14, H4C15, H4C16, H4C2, H4C3, H4C4,
H4C5, H4C6, H4C8, H4C9, HDLBP, HIBADH, HNRNPUL1, HSPA1A, HSPA1B, HUWE1, IK, IMMT, IMP3, IMPDH1, IRGQ, ITGA6, KIF11, KIF2A, KIF2C, KIF4A, KIF5B, KLC1, KMT2D, KPNA1, KTN1,
LARP1, LRRC40, LRRFIP1, MAP1B, MAP4, MCM2, MCM3, MCM4, MCM5, MCM6, MCM7, MCMBP, ME1, MKI67, MMS19, MRE11, MRPS26, MST1, MYO1C, MYOF, NASP, NCAPG, NDRG1, NELFCD, NNT,
NSUN5, NT5C2, NT5E, NUCKS1, NUFIP2, NUP42, NUP98, OGFOD1, PKP2, PLCG1, PLIN3, PLPBP, PNPLA6, POLD1, POLR2A, POP1, PPP6R3, PRIM1, PRPF40A, PTMS, PUS7, PWP2, PYCR1, PYGB, QDPR,
RAB3GAP2, RAE1, RALB, RBCK1, RBM12, RBM26, RCN1, RDH11, RNF40, RPIA, RRBP1, RRM2, RRP1B, RSU1, RTN4, S100A2, SAA1, SEPTIN1, SERPINB1, SETD3, SFN, SH3BGRL3, SLC1A5, SLC2A14, SLC2A3,
SLC6A16, SMARCA4, SMARCC1, SMARCC2, SNAP23, SORT1, SPTAN1, SPTBN1, SRRM2, STAG2, STAG3L3, STAM2, STAT1, STRAP, SUGT1, SUPT5H, SURF4, SYNE2, TBL3, TCOF1, TES, TFRC, TGM2, THOC2, TIGAR,
TJP2, TMEM109, TMOD2, TMOD3, TNPO3, TOMM40, TPM1, TRAIP, TSN, TTLL12, TXNRD1, TYMS, U2SURP, UBAP2, UBE2S, UBE3C, UBQLN2, UBR4, UCK2, UHRF1, USP47, UTP14A, VCL, VPS45, WASF2,
WBP11, XRCC1, ZFR, ZSWIM7

Weak evidence from Sequencing, PAR-CLIP, PMID 20371350 (4):
- KBTBD6 (kelch repeat and BTB domain containing 6)
- TXNIP (thioredoxin interacting protein)
- BCL2L13 (BCL2 like 13)
- VCF1 (VCP nuclear cofactor family member 1)

Weak evidence from Sequencing, PMID 20371350 (49):
- ZC3H4 (zinc finger CCCH-type containing 4)
- VPS37B (VPS37B subunit of ESCRT-I)
- WASHC5 (WASH complex subunit 5)
- METAP1 (methionyl aminopeptidase 1)
- PUM2 (pumilio RNA binding family member 2)
- TNPO1 (transportin 1)
- ADO (2-aminoethanethiol dioxygenase)
- TPPP (tubulin polymerization promoting protein)
- NCBP2 (nuclear cap binding protein subunit 2)
- PPP3R1 (protein phosphatase 3 regulatory subunit B, alpha)
- NUP62 (nucleoporin 62)
- LLPH (LLP homolog, long-term synaptic facilitation factor)
- HSD17B10 (hydroxysteroid 17-beta dehydrogenase 10)
- RRAS (RAS related)
- POGZ (pogo transposable element derived with ZNF domain)
- SLC4A7 (solute carrier family 4 member 7)
- MTMR9 (myotubularin related protein 9)
- MAGI1 (membrane associated guanylate kinase, WW and PDZ domain containing 1)
- EIF4G1 (eukaryotic translation initiation factor 4 gamma 1)
- TATDN2 (TatD DNase domain containing 2)
- THAP12 (THAP domain containing 12)
- SATB2 (SATB homeobox 2)
- YIPF2 (Yip1 domain family member 2)
- PROSER1 (proline and serine rich 1)
- REEP3 (receptor accessory protein 3)
- TNRC18 (trinucleotide repeat containing 18)
- SOCS4 (suppressor of cytokine signaling 4)
- MAP3K7 (mitogen-activated protein kinase kinase kinase 7)
- SNX12 (sorting nexin 12)
- FIGN (fidgetin, microtubule severing factor)
- CAMTA1 (calmodulin binding transcription activator 1)
- POU2F1 (POU class 2 homeobox 1)
- TPD52 (tumor protein D52)
- GDE1 (glycerophosphodiester phosphodiesterase 1)
- UBP1 (upstream binding protein 1)
- SENP1 (SUMO specific peptidase 1)
- MTDH (metadherin)
- POFUT3 (protein O-fucosyltransferase 3)
- HOXB8 (homeobox B8)
- GRB2 (growth factor receptor bound protein 2)
- B4GALT3 (beta-1,4-galactosyltransferase 3)
- CDON (cell adhesion associated, oncogene regulated)
- MOV10 (Mov10 RNA helicase)
- TSPAN14 (tetraspanin 14)
- PHF19 (PHD finger protein 19)
- XRN1 (5'-3' exoribonuclease 1)
- SGPP1 (sphingosine-1-phosphate phosphatase 1)
- ZNF644 (zinc finger protein 644)
- MTAP (methylthioadenosine phosphorylase)

Weak evidence from TRAP, PMID 24510096 (1):
- ZEB2 (zinc finger E-box binding homeobox 2)

Weak evidence from q-PCR, PMID 25864118 (1):
FRMD4A

Weak evidence from qRT-PCR, PMID 25556547 (1):
- S100P (S100 calcium binding protein P)

Weak evidence from qRT-PCR, PMID 25864118 (2):
PER1, MAP3K14
